Degradation of DVL

Organism: Homo sapiens
Source: Reactome R-HSA-4641258; GO: negative regulation of canonical Wnt signaling pathway (GO:0090090)

Part of: TCF dependent signaling in response to WNT

DVL protein levels are regulated by both proteasomal and lysosomal degradation (reviewed in Gao and Chen, 2010). The E3 ligases HECF1, ITCH and KLHL12:CUL3 have all been shown to contribute to the polyubiquitination and subsequent degradation of DVL (Angers et al, 2006; Miyazaki et al, 2004; Wei et al, 2012). DVL stability is also regulated by its interaction with DACT1, which promotes degradation of DVL in the lysosome (Cheyette et al, 2002; Zhang et al, 2006).
PMID: 16446366, 16547521, 20006983, 22826439, 14684739, 11970895

Steps, following the curated links (steps without a link are placed after those that make their inputs):

Reaction 1: DVL is bound by the CUL3:KLHL12:RBX1 ubiquitin ligase complex
In response to WNT signaling, DVL is recruited to the CUL3:KLHL12:RBX1 ubiquitin ligase complex and is subsequently polyubiquitinated and degraded. The BTB domains of the adaptor protein KLHL12 bind constitutively to CUL3 while its Kelch domains mediate a WNT-dependent interaction with the C-terminus of DVL (Angers et al, 2006).
Inputs: CUL3:KLHL12:RBX1 + DVL
Outputs: DVL:CUL3:KLHL12:RBX1
Compartment: cytosol
Where:
  CUL3:KLHL12:RBX1 = complex of RBX1, KLHL12, CUL3
  DVL = any of DVL3, DVL2, DVL1
  DVL:CUL3:KLHL12:RBX1 = complex of CUL3:KLHL12:RBX1, DVL
PMID: 16547521
Followed by: step 2

Reaction 2: DVL is ubiquitinated by CUL3:KLHL12:RBX1
CUL3:KLHL12:RBX1 polyubiquitinates Dishevelled, targeting it for degradation by the proteasome (Angers et al, 2006).
Inputs: DVL:CUL3:KLHL12:RBX1 + ubiquitin
Outputs: ub-DVL:CUL3:KLHL12:RBX1
Compartment: cytosol
Catalyst: DVL:CUL3:KLHL12:RBX1, ubiquitin protein ligase activity (active unit: RBX1) (EC 2.3.2.-)
Where:
  ubiquitin = any of RPS27A(1-76), UBA52(1-76), UBB(1-76), UBB(77-152), UBB(153-228), UBC(1-76), UBC(77-152), UBC(153-228), UBC(229-304), UBC(305-380), UBC(381-456), UBC(457-532), UBC(533-608), UBC(609-684)
  ub-DVL:CUL3:KLHL12:RBX1 = complex of CUL3:KLHL12:RBX1, ub-DVL
  ub-DVL = any of ub-DVL2, ub-DVL3, ub-DVL1
  ub-DVL2: with ubiquitinylated lysine
  ub-DVL3: with ubiquitinylated lysine
  ub-DVL1: with ubiquitinylated lysine
PMID: 16547521
Followed by: step 3

Reaction 3: Ubiquitinated DVL is degraded by the proteasome
Ubiquitinated Dishevelled is degraded by the proteasome.
Inputs: ub-DVL:CUL3:KLHL12:RBX1
Outputs: CUL3:KLHL12:RBX1 + ubiquitin
Compartment: cytosol
Catalyst: 26S proteasome, endopeptidase activity
Where:
  26S proteasome = complex of 20S CP, 19S regulatory particle
  20S CP = complex of 2 20S CP inner ring, 2 20S CP outer ring
  20S CP inner ring = complex of PSMB3, PSMB7, PSMB5, PSMB6, PSMB4, PSMB2, PSMB1
  20S CP outer ring = complex of PSMA6, PSMA3, PSMA7, PSMA1, PSMA5, PSMA2, PSMA4
  19S regulatory particle = complex of 19S RP lid, 19S RP base
  19S RP lid = complex of PSMD8, LP2
  LP2 = complex of 19S RP Lid Module 1, 19S RP LP3
  19S RP Lid Module 1 = complex of PSMD11, RPN8:RPN5:RPN9:RPN11
  RPN8:RPN5:RPN9:RPN11 = complex of PSMD14, PSMD7, PSMD12, PSMD13
  19S RP LP3 = complex of PSMD6, PSMD3, SEM1
  19S RP base = complex of ADRM1, PSMD1, RPT5:RPT4, PSMC2:PSMC1:PSMD2, RPT3:RPT6
  RPT5:RPT4 = complex of PSMC6, PSMC3
  PSMC2:PSMC1:PSMD2 = complex of RPT1:RPT2, PSMD2
  RPT1:RPT2 = complex of PSMC1, PSMC2
  RPT3:RPT6 = complex of PSMC5, PSMC4
PMID: 16547521

Reaction 4: DVL1 is bound by the HECT ubiquitin ligase HECW1
HECW1, also known as NEDL1, is an HECT E3 ligase that co-immunoprecipitates with DVL1 upon cotransfection in Neuro2 cells and targets it for proteasomal degradation (Miyazaki et al, 2004).
Inputs: HECW1 + DVL1
Outputs: DVL1:HECW1
Compartment: cytosol
Where:
  DVL1:HECW1 = complex of HECW1, DVL1
PMID: 14684739
Followed by: step 5

Reaction 5: DVL1 is ubiquitinated by HECW1
DVL1 is ubiquitinated by HECW1 in Neuro2 cells.
Inputs: DVL1:HECW1 + ubiquitin
Outputs: ub-DVL1:HECW1
Compartment: cytosol
Catalyst: DVL1:HECW1, ubiquitin protein ligase activity (active unit: HECW1) (EC 2.3.2.-)
Where:
  ub-DVL1:HECW1 = complex of HECW1, ub-DVL1
PMID: 14684739
Followed by: step 6

Reaction 6: Ubiquitinated DVL1 is degraded by the proteasome
After ubiquitination by HECW1, DVL1 is degraded by the proteasome.
Inputs: ub-DVL1:HECW1
Outputs: HECW1 + ubiquitin
Compartment: cytosol
Catalyst: 26S proteasome, endopeptidase activity
PMID: 14684739

Reaction 7: DACT1 binds DVL2
DACT1, also known as DAPPER1, was identified in Xenopus as a negative regulator of WNT canonical and non-canonical signaling. In Xenopus, DACT1 has been shown to form a complex with GSK3beta, AXIN, CSNK1 and beta-catenin when co-expressed in HEK293 cells with DVL, and expression of DACT1 negatively regulates expression of beta-catenin target genes (Cheyette et al, 2002). In human cells, DACT1 co-precipitates with DVL2, an interaction mediated by the DIX domain of DVL2 and the C-terminal region of DACT1. siRNA depletion of DACT1 results in higher expression of beta-catenin dependent reporters and increased protein levels of DVL2, suggesting that DACT1 restricts beta-catenin-dependent signaling by promoting the degradation of DVL2. Consistent with this, lysosome inhibitors block DACT1-induced degradation of DVL2 (Zhang et al, 2006).
Inputs: DACT1 + DVL2
Outputs: DVL2:DACT1
Compartment: cytosol
Where:
  DVL2:DACT1 = complex of DACT1, DVL2
PMID: 16446366, 11970895

Participating genes (44): ADRM1, CUL3, DACT1, DVL1, DVL2, DVL3, HECW1, KLHL12, PSMA1, PSMA2, PSMA3, PSMA4, PSMA5, PSMA6, PSMA7, PSMB1, PSMB2, PSMB3, PSMB4, PSMB5, PSMB6, PSMB7, PSMC1, PSMC2, PSMC3, PSMC4, PSMC5, PSMC6, PSMD1, PSMD11, PSMD12, PSMD13, PSMD14, PSMD2, PSMD3, PSMD6, PSMD7, PSMD8, RBX1, RPS27A, SEM1, UBA52, UBB, UBC